Cholinergic Receptor

Organism: Homo sapiens

Regulation:
Laminin activates (+) Cholinergic Receptor
Cholinergic Receptor activates (+) 43 kDa receptor-associated protein of the synapse

Subunits:
Muscarinic acetylcholine receptor M1 (CHRM1, UniProt P11229). The muscarinic acetylcholine receptor mediates various cellular responses, including inhibition of adenylate cyclase, breakdown of phosphoinositides and modulation of potassium channels through the action of G proteins. Primary transducing effect is Pi turnover.
Acetylcholine receptor subunit alpha (CHRNA1, UniProt P02708). After binding acetylcholine, the AChR responds by an extensive change in conformation that affects all subunits and leads to opening of an ion-conducting channel across the plasma membrane.